MNXR198799: 7,8-didemethyl-8-hydroxy-5-deazariboflavin synthase

Reaction: 5'-deoxyadenosine (MNXM1103313) + 7,8-didemethyl-8-hydroxy-5-deazariboflavin (MNXM1364188) + H(+) (MNXM1) + NH4(+) (MNXM729302) + L-methionine (MNXM738804) = S-adenosyl-L-methionine (MNXM1363767) + 5-amino-5-(4-hydroxybenzyl)-6-(D-ribitylimino)-5,6-dihydrouracil (MNXM151350)
Mass and charge balanced.
EC numbers: 4.3.1.32 (7,8-didemethyl-8-hydroxy-5-deazariboflavin synthase)

The same reaction in each source database:
- MetaCyc RXN-19230: S-adenosyl-L-methionine + 5-amino-5-(4-hydroxybenzyl)-6-(D-ribitylimino)-5,6-dihydrouracil => 7,8-didemethyl-8-hydroxy-5-deazariboflavin + 5'-deoxyadenosine + L-methionine + ammonium + H+
- Rhea 55204: 5-amino-5-(4-hydroxybenzyl)-6-(D-ribitylimino)-5,6-dihydrouracil + S-adenosyl-L-methionine = 7,8-didemethyl-8-hydroxy-5-deazariboflavin + 5'-deoxyadenosine + L-methionine + NH4(+) + H(+)
